Caption: S1P metabolism and receptor signaling. De novo sphingolipid metabolism begins in the endoplasmic reticulum (ER) with the condensation of palmitoyl-CoA and serine to produce 3-ketosphinganine (3-KS). Next, conversion to dihydrosphingosine (DH-Sph) occurs, followed by acylation to form dihydroceramide (DH-Cer). Ceramide (Cer) is derived by desaturation and is transported to the Golgi for conversion to sphingomyelin (SM). Ceramide, generated either from the de novo pathway or from degradation of plasma membrane sphingolipids such as sphingomyelin, is deacylated to yield sphingosine (Sph), which is phosphorylated by sphingosine kinases 1 and 2 (Sphk1, 2) to produce S1P. S1P can be secreted from cells (dashed line) and can stimulate one of the members of the S1P receptor family (S1P1–5), which transmit signals through heterotrimeric G proteins. In addition, S1P and dihydroS1P (DH-S1P), from the phosphorylation of dihydrosphingosine, can be degraded to yield ethanolamine phosphate (Eth-P), which is utilized for phosphatidylethanolamine (PE) synthesis.
Paper: Sphingosine-1-Phosphate Regulation of Mammalian Development. Mari Kono, et al. Biochim Biophys Acta. ;1781(9):435-441. PMC2562162, F1
Pathway figure: S1P metabolism and receptor signaling
